Organism: Vibrio cholerae O1 biovar eltor str. N16961
Source: RegPrecise 3
Regulator type: Transcription factor
Regulation mode: repressor (activator)
Size: 8 genes in 7 operons
Method: comparative genomics reconstruction; positions are relative to the first gene's start codon

Regulated operons:
Operon fadL
  Site: CAATGGTCGGATTTCTA at -125 (score 3.4)
  fadL (VC1043): Long-chain fatty acid transport protein
Operon fabA
  Site: CACTGATCGGAGTTGTT at -70 (score 3.3)
  fabA (VC1483): 3-hydroxydecanoyl-[acyl-carrier-protein] dehydratase (EC 4.2.1.60)
Operon fadH
  Site: TTCTGGTCAGACCATAT at -42 (score 5.2)
  fadH (VC1993): 2,4-dienoyl-CoA reductase [NADPH] (EC 1.3.1.34)
Operon VC2105
  Site: AAGTGCTCTTACCAGTT at -109 (score 4)
  VC2105: Thioesterase/thiol ester dehydrase-isomerase
Operon fadE2
  Site: AACTGGTTAGACCACTA at -82 (score 5.7)
  fadE2 (VC2231): Acyl-CoA dehydrogenase, short-chain specific (EC 1.3.99.2)
Operon plsB
  Site: AAAAGGTTTGACCAGTT at -131 (score 4.6)
  plsB (VC0093): Glycerol-3-phosphate acyltransferase (EC 2.3.1.15)
Operon fadB-fadA
  Site: AACTGGTCAAACCAGAA at -76 (score 5.4)
  fadB (VC2758): Enoyl-CoA hydratase (EC 4.2.1.17)
  fadA (VC2759): 3-ketoacyl-CoA thiolase (EC 2.3.1.16)

Regulon: FadR regulon
Biological process: Fatty acid degradation
Effector: Palmitoyl-CoA; Oleoyl-CoA
Regulator family: GntR/Others
Regulator locus tag: VC1900
Regulog: FadR - Vibrionales
